# MMGT1
Type: protein
Organism: Homo sapiens
Identifier: Q8N4V1
Protein name: ER membrane protein complex subunit 5

Targets:
1. MMGT1 is a component of Endoplasmic reticulum membrane complex, EMC8 variant (complex). PMID 32439656
2. MMGT1 is a component of Endoplasmic reticulum membrane complex- EMC9 variant (complex). PMID 32439656